A compound

[Properties]
Formula: C5H8OSR(R1)

[Reactions]
this compound + Malonyl-[acyl-carrier protein] <=> Ultra-long-chain mono-unsaturated 3-oxo-fatty acyl-[acyl-carrier protein] + CO2 + Acyl-carrier protein (R13266, EC 2.3.1.293)
this compound + NAD+ <=> Ultra-long-chain mono-unsaturated trans-2-enoyl-[acyl-carrier protein] + NADH + H+ (R13269, EC 1.3.1.118)

[Pathways]
Mycolic acid biosynthesis (map00074)
Metabolic pathways (map01100)
Biosynthesis of secondary metabolites (map01110)

[Modules]
Meromycolic acid biosynthesis, initiation and elongation FAS II (KasA) (M00885)
Meromycolic acid biosynthesis, initiation and elongation FAS II (KasA and KasB) (M00886)

Name of this compound: Ultra-long-chain mono-unsaturated acyl-[acyl-carrier protein]
KEGG compound C22865
Also called: Ultra-long-chain mono-unsaturated acyl-[acp]

[Comment]
Generic compound in reaction hierarchy
S-R = acyl-carrier protein
R1 = mono-unsaturated ultra-long-chain

[Cross-references]
PubChem: 497620217
